Organism: Homo sapiens
Assembly: Heterodimer

Components:
1. FRAT2 (GSK-3-binding protein FRAT2, UniProt O75474), 1 copy
2. GSK3B (Glycogen synthase kinase-3 beta, UniProt P49841), 1 copy

Reactome: R-HSA-1226052.1
Evidence: biological system reconstruction evidence based on paralogy evidence used in manual assertion (ECO:0005546)

Complex: Nuclear export complex FRAT2-GSK3B
Complex Portal accession: CPX-462

Role in beta-catenin destruction complex disassembly. GSK3B-FRAT2 cannot bind to Axin and thus GSK3B is inhibited from participating in the Axin-dependent phosphorylation of CTNNB1. Initially forms a quaternary FRAT2-DVL-GSK3B-AXIN complex which dissociates, with GSK3B maintaining its association with FRAT2. GSK3B-FRAT2 then translocates from the nucleus to the cytoplasm. The binding of FRAT2 does not inhibit GSK3B from phosphorylating glycogen synthase.

Properties: FRAT2 forms two alpha-helices, which bind to the C-terminal lobe of the kinase domain adjacent to, but not obstructing, the substrate access channel. FRAT2 competes with Axin for binding to GSK-3B.

Gene Ontology: cytoplasm (GO:0005634); nucleus (GO:0005737); regulation of protein export from nucleus (GO:0046825); canonical Wnt signaling pathwayon complex disassembly (GO:0060070)